SLC12A1 (solute carrier family 12 member 1)
Oryctolagus cuniculus, PhosphoSitePlus regulatory sites

Protein type: Membrane protein, integral; Membrane protein, multi-pass; Transporter; Transporter, SLC family
UniProt: P55015

Modified sites with a known effect (3):
- T99 phosphorylation: TNTYYLQtFGHNTMD | domain AA_permease_N | function: activity, induced | PMID 16077079
- T104 phosphorylation: LQTFGHNtMDAVPKI | domain AA_permease_N | function: activity, induced | PMID 16077079
- T117 phosphorylation: KIEYYRNtGSVSGPK | domain AA_permease_N | function: activity, induced | PMID 16077079
